Control mechanisms for territorial aggression in birds in spring
Brain-Derived Steroids, Behavior and Endocrine Conflicts Across Life History Stages in Birds: A Perspective. John C. Wingfield, et al. Front Endocrinol (Lausanne). 2018;9:270. PMC6015890, F2

Control mechanisms for territorial aggression in birds in spring. There are three major components to control mechanisms. First, the regulation of hormone secretion from the hypothalamo–pituitary–gonad axis (left part of the figure), transport of hormones such as testosterone in the blood (lines in red), and the mechanisms associated with action of the hormone in the target cell, in this case a neuron in the brain (central part of the figure). The net result is regulation of territorial aggression by neural networks (right-hand part of the figure). This three-part system of control of hormone secretion, transport, and effects on target organs is an important concept because it offers many points of potential regulation. The secretion component on the left summarizes how sensory information, in this case social, in transduced through neurotransmitter, e.g., glutamate (NMDA), and neuroendocrine secretions such as gonadotropin-releasing hormone (GnRH) and gonadotropin-inhibiting hormone (GnIH) into release of gonadotropins luteinizing hormone (LH) and follicle-stimulating hormone (not shown) from the anterior pituitary into the blood. LH travels to the gonad where it acts on cells that express steroidogenic enzymes to stimulate secretion of the sex steroid hormone testosterone (T) that is in turn released into the blood. Local actions of T in the testis include regulation of spermatogenesis, but it is also released into the blood in many avian species during breeding. Among many actions of T are effects on territorial aggression, and negative feedback on neuroendocrine and pituitary secretions (red lines). In birds, T circulates bound weakly to corticosteroid-binding globulin before entering target neurons involved in the expression of territorial aggression (center of figure). Once T has entered a target neuron, it has four potential fates. First, it can bind directly to the androgen receptor (AR), a member of the type 1 genomic receptors that become gene transcription factors once they are bound to T. Second, T can be converted to estradiol (E2) by the enzyme aromatase. E2 can then bind to either estrogen receptor alpha (ERα) or estrogen receptor beta (ERβ) both of which are genomic receptors that regulate gene transcription, but different genes from those regulated by AR. Third, T can be converted to 5α-dihydrotestosterone that also binds to AR and cannot be aromatized thus enhancing the AR gene transcription pathway. Fourth, T can be converted to 5β-dihydrotestosterone that binds to no known receptors and also cannot be aromatized indicating a deactivation shunt. The possibility of a rapid acting membrane receptor (non-genomic) should also be considered. A complex system of co-repressors and co-activators of genomic steroid receptor action are also known. Furthermore, it is now known that many neurons in vertebrate brains express all the enzymes required to synthesize T and E2 de novo from cholesterol or from circulating inert steroid hormone precursors such as dehydroepiandrosterone, androstenedione, and progesterone. The end result is regulatory action on neural networks that regulate expression of territorial aggression. Several neurotransmitters and neuromodulators such as arginine vasotocin, vasoactive intestinal peptide (VIP), and serotonin as also involved at this level. Evidence suggests that the basic secretory, transport, and action mechanisms are conserved across vertebrates. However, it is also clear that there are very many points at which the expression of territorial aggression may be affected indicating almost limitless combinations of possible regulatory mechanisms. From Wingfield (), courtesy of the American Ornithologist’s Union and Wingfield (), courtesy of Elsevier.

Candidate Mus musculus genes, from OCR of the figure and alias matching: Ve, Vip, Ar
